Reaction: NADH + Gibberellin A4 + O2 = 16alpha,17-epoxy gibberellin A4 + NAD(+) + H2O
Mass and charge balanced.
Compounds:
- NADH (MNXM10; chebi:57945), C21H27N7O14P2, charge -2, SMILES NC(=O)C1=CN([C@@H]2O[C@H](COP(=O)([O-])OP(=O)([O-])OC[C@H]3O[C@@H](N4C=NC5=C4N=CN=C5N)[C@H](O)[C@@H]3O)[C@@H](O)[C@H]2O)C=CC1
- Gibberellin A4 (MNXM1364183; keggC:C11864), C19H24O5, charge 0, SMILES C=C1C[C@]23C[C@H]1CC[C@H]2[C@@]12CC[C@H](O)[C@](C)(C(=O)O1)[C@H]2[C@@H]3C(=O)O
- O2 (MNXM735438; chebi:15379), O2, charge 0, SMILES O=O
- 16alpha,17-epoxy gibberellin A4 (MNXM741716; metacycM:CPD-12351), C19H23O6, charge -1, SMILES C[C@]12C(=O)O[C@]3(CC[C@@H]1O)[C@@H]1CC[C@@H]4C[C@]1(CC41CO1)[C@@H](C(=O)[O-])[C@@H]32
- NAD(+) (MNXM8; chebi:57540), C21H26N7O14P2, charge -1, SMILES NC(=O)C1=CC=C[N+]([C@@H]2O[C@H](COP(=O)([O-])OP(=O)([O-])OC[C@H]3O[C@@H](N4C=NC5=C4N=CN=C5N)[C@H](O)[C@@H]3O)[C@@H](O)[C@H]2O)=C1
- H2O (WATER; mnx:WATER), H2O, charge 0, SMILES [H]O[H]

The same reaction in each source database:
- ModelSEED: NADH + O2 + H+ + Gibberellin A4 = H2O + NAD + 16alpha, 17-epoxy GA4

Names: RXN-11385.c.metaexp.NAD_NADH; RXN-11385.r.metaexp.NAD_NADH
EC numbers: 1.14.-.-
Source identifiers: ModelSEED rxn37064, ModelSEED rxn37066
MetaNetX MNXR182161
